Dscam1
Organism: Drosophila melanogaster
Protein name: Cell adhesion molecule Dscam1

Ligands in cell-cell communication lists:
1. Dscam1 (Cell adhesion molecule Dscam1): listed by FlyPhoneDB2; other; high rank; annotation